One subsystem of Canto-Encalada2022-FBA of simultaneous degradation of ammonia and pollutants (BioModels BIOMD0000001061), a genome-scale metabolic model of Nitrosomonas europaea: 1 reaction and 1 gene.
The model assigns no subsystems; reactions are grouped by the KEGG pathway of their KEGG reaction, so a group may be only a fragment of its pathway.

- DTDPglucose -> DTDP-4-dehydro-6-deoxy-D-glucose + H2O in the cytosol. DTDPglucose 4,6-dehydratase (EC 4.2.1.46), encoded by ALW85_RS02480. Rhea 17221, 17222; KEGG R06513; MetaNetX MNXR104761.

Subsystem: Biosynthesis of vancomycin group antibiotics